Ap3b2 (MGI:MGI:1100869)
Organism: Mus musculus
Type: Gene Ontology causal activity model

Annotated activities:
- Ap3b2 acts causally upstream of or within intracellular protein transport [author statement supported by traceable reference: PMID 9714600]
- Ap3b2 acts causally upstream of or within vesicle-mediated transport [author statement supported by traceable reference: PMID 9714600]
Other statements:
- Ap3b2 (located in trans-Golgi network) [author statement supported by traceable reference: PMID 9714600]